1-deoxy-D-xylulose 5-phosphate reductoisomerase, apicoplastic (gene DXR, UniProt O96693, HMDBP12205); also called 1-deoxyxylulose-5-phosphate reductoisomerase, DOXP reductoisomerase, DXP reductoisomerase

Organism: Plasmodium falciparum HB3
EC: 1.1.1.267
Specific function: Catalyzes the NADP-dependent rearrangement and reduction of 1-deoxy-D-xylulose-5-phosphate (DXP) to 2-C-methyl-D-erythritol 4-phosphate (MEP).
Domains: DXP_redisom_C (PF08436), DXP_reductoisom (PF02670), DXPR_C (PF13288)

Associated metabolites
2-C-Methyl-D-erythritol

Pathways
isopentenyl diphosphate biosynthesis via DXP pathway

Gene Ontology
Biological process: isopentenyl diphosphate biosynthetic process, methylerythritol 4-phosphate pathway
Cellular component: apicoplast
Molecular function: metal ion binding; NADPH binding; 1-deoxy-D-xylulose-5-phosphate reductoisomerase activity

References
PMID 10477522